A drug

Properties:
  Formula: C22H30N6O4S
  Exact mass: 474.2049
  Mol weight: 474.58

Efficacy:
  Vasodilator, Impotence therapy, Phosphodiesterase V inhibitor

Diseases:
  Pulmonary arterial hypertension

Targets:
  PDE5

Pathways of the targets:
  cGMP-PKG signaling pathway (hsa04022)

Metabolism:
  Enzyme: CYP3A4; CYP2C9

Class:
  Cardiovascular agent
  DG01509  Phosphodiesterase V inhibitor
  Metabolizing enzyme substrate
  DG01642  CYP2C9 substrate
  DG01633  CYP3A/CYP3A4 substrate
  DG02913  CYP3A4 substrate

This drug is Sildenafil (INN).
KEGG drug D08514
Also called: Aphrodil (TN)

Classification:
  Anatomical Therapeutic Chemical (ATC) classification > G GENITO URINARY SYSTEM AND SEX HORMONES > G04 UROLOGICALS > G04B UROLOGICALS > G04BE Drugs used in erectile dysfunction > G04BE03 Sildenafil
  Drug groups > Cardiovascular agent > DG01509  Phosphodiesterase V inhibitor > DG00484  Sildenafil
  Drug groups > Metabolizing enzyme substrate > DG01642  CYP2C9 substrate > DG00484  Sildenafil
  Drug groups > Metabolizing enzyme substrate > DG01633  CYP3A/CYP3A4 substrate > DG02913  CYP3A4 substrate > DG00484  Sildenafil
  Target-based classification of drugs > Enzymes > Hydrolases (EC3) > Phosphodiesterases > PDE5
  New drug approvals in Europe [br08329.html] > European public assessment reports (EPAR) authorised medicine
  Drug metabolizing enzymes and transporters [br08309.html] > Drug metabolizing enzymes

Comment:
  Same as: C07259
  ATC code: G04BE03
  Chemical structure group: DG00484
  Product (DG00484): D02229<JP/US>

Cross-references:
  CAS: 139755-83-2
  PubChem: 96025199
  ChEBI: 9139
  PDB-CCD: VIA[PDBj]
  LigandBox: D08514
  J-GLOBAL: J897.167F
